Hemin
Rattus norvegicus, Comparative Toxicogenomics Database, MeSH D006427

Hemin results in decreased expression of mRNA:
- Jun, Mapk9, Rela, Tfap2c (PMID 20016031)
- Alpl, Bglap, Runx2 (PMID 20020468)

Hemin results in increased expression of protein:
- Aco2, Fth1, Ftl1 (PMID 16568477)
- Hmox1 (PMID 12051994)
- Nfe2l2 (PMID 25824035)

Hemin results in decreased expression of protein:
- Hmox1, Nfe2l2 (PMID 25824035)
- Pde5a (PMID 16839318)
- Tfrc (PMID 16568477)

Hemin results in increased expression of mRNA:
- Fth1, Ftl1 (PMID 15893546)
- Hmox1 (PMID 20020468)

Hemin results in decreased activity of protein:
- Aco1 (PMID 16568477)

Hemin results in increased secretion of protein:
- Adipoq (PMID 20016031)

Hemin results in increased degradation of protein:
- Alas1 (PMID 17761694)

Hemin results in increased activity of protein:
- Hmox1 (PMID 19520142)

Interactions in context:
- Hemin inhibits the reaction [Nitroglycerin results in decreased activity of ALDH2 protein] (PMID 17541025)
- Hemin inhibits the reaction [lead acetate results in increased expression of BAX protein] (PMID 29797346)
- Hemin inhibits the reaction [lead acetate results in decreased expression of BCL2 protein] (PMID 29797346)
- 15-deoxyprostaglandin J2 inhibits the reaction [Hemin results in decreased expression of BGLAP mRNA] (PMID 20020468)
- zinc protoporphyrin inhibits the reaction [Hemin results in decreased expression of BGLAP mRNA] (PMID 20020468)
- Hemin inhibits the reaction [Cadmium Chloride results in increased activity of CASP3 protein] (PMID 19150641)
- Hemin inhibits the reaction [Carbon Monoxide results in increased cleavage of and results in increased activity of CASP3 protein] (PMID 19520142)
- Hemin inhibits the reaction [Carbon Tetrachloride results in increased activity of CASP3 protein] (PMID 17173083)
- Hemin inhibits the reaction [Doxorubicin results in increased activity of CASP3 protein] (PMID 18845130)
- Hemin inhibits the reaction [[[[Oxygen deficiency co-treated with Blood Glucose deficiency] co-treated with [Oxygen co-treated with Blood Glucose]] co-treated with Ethanol] results in increased cleavage of CASP3 protein] (PMID 26747958)
- Hemin inhibits the reaction [[[Oxygen deficiency co-treated with Blood Glucose deficiency] co-treated with [Oxygen co-treated with Blood Glucose]] results in increased cleavage of CASP3 protein] (PMID 26747958)
- [[[[Oxygen deficiency co-treated with Blood Glucose deficiency] co-treated with [Oxygen co-treated with Blood Glucose]] co-treated with Ethanol] co-treated with Hemin] results in increased cleavage of CASP3 protein (PMID 26747958)
- tin protoporphyrin IX inhibits the reaction [Hemin inhibits the reaction [Carbon Monoxide results in increased cleavage of and results in increased activity of CASP3 protein]] (PMID 19520142)
- Hemin inhibits the reaction [Cadmium Chloride results in decreased activity of CAT protein] (PMID 19150641)
- [Hemin co-treated with indole-3-carbinol co-treated with 1,2-Dimethylhydrazine] affects the expression of CDH1 mRNA (PMID 29269057)
- Hemin inhibits the reaction [1-Methyl-4-phenylpyridinium results in increased expression of CYBB mRNA] (PMID 23272707)
- Hemin inhibits the reaction [1-Methyl-4-phenylpyridinium results in increased expression of CYBB protein] (PMID 23272707)
- tin protoporphyrin IX inhibits the reaction [Hemin inhibits the reaction [1-Methyl-4-phenylpyridinium results in increased expression of CYBB mRNA]] (PMID 23272707)
- tin protoporphyrin IX inhibits the reaction [Hemin inhibits the reaction [1-Methyl-4-phenylpyridinium results in increased expression of CYBB protein]] (PMID 23272707)
- Hemin inhibits the reaction [arsenite inhibits the reaction [Tetrachlorodibenzodioxin results in increased activity of CYP1A1 protein]] (PMID 22159698)
- Hemin inhibits the reaction [[[[Oxygen deficiency co-treated with Blood Glucose deficiency] co-treated with [Oxygen co-treated with Blood Glucose]] co-treated with Ethanol] results in decreased expression of CYP1A1 protein] (PMID 26747958)
- Hemin inhibits the reaction [[[Oxygen deficiency co-treated with Blood Glucose deficiency] co-treated with [Oxygen co-treated with Blood Glucose]] results in decreased expression of CYP1A1 protein] (PMID 26747958)
- Hemin inhibits the reaction [arsenite inhibits the reaction [Tetrachlorodibenzodioxin results in increased activity of CYP1A2 protein]] (PMID 22159698)
- Hemin inhibits the reaction [[[[Oxygen deficiency co-treated with Blood Glucose deficiency] co-treated with [Oxygen co-treated with Blood Glucose]] co-treated with Ethanol] results in decreased expression of CYP1A2 protein] (PMID 26747958)
- Hemin inhibits the reaction [[[Oxygen deficiency co-treated with Blood Glucose deficiency] co-treated with [Oxygen co-treated with Blood Glucose]] results in decreased expression of CYP1A2 protein] (PMID 26747958)
- [[[[Oxygen deficiency co-treated with Blood Glucose deficiency] co-treated with [Oxygen co-treated with Blood Glucose]] co-treated with Ethanol] co-treated with Hemin] results in decreased expression of CYP1A2 protein (PMID 26747958)
- Hemin inhibits the reaction [[[[Oxygen deficiency co-treated with Blood Glucose deficiency] co-treated with [Oxygen co-treated with Blood Glucose]] co-treated with Ethanol] results in decreased expression of CYP2B1 protein] (PMID 26747958)
- Hemin inhibits the reaction [[[Oxygen deficiency co-treated with Blood Glucose deficiency] co-treated with [Oxygen co-treated with Blood Glucose]] results in decreased expression of CYP2B1 protein] (PMID 26747958)
- [[[[Oxygen deficiency co-treated with Blood Glucose deficiency] co-treated with [Oxygen co-treated with Blood Glucose]] co-treated with Ethanol] co-treated with Hemin] results in decreased expression of CYP2B1 protein (PMID 26747958)
- Hemin inhibits the reaction [[[[Oxygen deficiency co-treated with Blood Glucose deficiency] co-treated with [Oxygen co-treated with Blood Glucose]] co-treated with Ethanol] results in increased expression of CYP2E1 mRNA] (PMID 26747958)
- Hemin inhibits the reaction [[[[Oxygen deficiency co-treated with Blood Glucose deficiency] co-treated with [Oxygen co-treated with Blood Glucose]] co-treated with Ethanol] results in increased expression of CYP2E1 protein] (PMID 26747958)
- Hemin inhibits the reaction [[[Oxygen deficiency co-treated with Blood Glucose deficiency] co-treated with [Oxygen co-treated with Blood Glucose]] results in increased expression of CYP2E1 mRNA] (PMID 26747958)
- Hemin inhibits the reaction [[[Oxygen deficiency co-treated with Blood Glucose deficiency] co-treated with [Oxygen co-treated with Blood Glucose]] results in increased expression of CYP2E1 protein] (PMID 26747958)
- Hemin inhibits the reaction [[[[Oxygen deficiency co-treated with Blood Glucose deficiency] co-treated with [Oxygen co-treated with Blood Glucose]] co-treated with Ethanol] results in increased expression of DDIT3 protein] (PMID 26747958)
- Hemin inhibits the reaction [[[Oxygen deficiency co-treated with Blood Glucose deficiency] co-treated with [Oxygen co-treated with Blood Glucose]] results in increased expression of DDIT3 protein] (PMID 26747958)
- Hemin inhibits the reaction [[[[Oxygen deficiency co-treated with Blood Glucose deficiency] co-treated with [Oxygen co-treated with Blood Glucose]] co-treated with Ethanol] results in increased phosphorylation of EIF2AK3 protein] (PMID 26747958)
- Hemin inhibits the reaction [[[Oxygen deficiency co-treated with Blood Glucose deficiency] co-treated with [Oxygen co-treated with Blood Glucose]] results in increased phosphorylation of EIF2AK3 protein] (PMID 26747958)
- [benzyloxycarbonylleucyl-leucyl-leucine aldehyde co-treated with Hemin] results in decreased expression of HMOX1 protein (PMID 25824035)
- benzyloxycarbonylleucyl-leucyl-leucine aldehyde inhibits the reaction [Hemin results in increased expression of HMOX1 protein] (PMID 25824035)
- benzyloxycarbonylleucyl-leucyl-leucine aldehyde promotes the reaction [Hemin results in decreased expression of HMOX1 protein] (PMID 25824035)
- chromium mesoporphyrin inhibits the reaction [[Streptozocin co-treated with Hemin] results in increased activity of HMOX1 protein] (PMID 19190261)
- [Hemin co-treated with Fructose] results in increased expression of HMOX1 protein (PMID 25268984)
- [Hemin co-treated with Nitroglycerin] results in increased expression of HMOX1 mRNA (PMID 17541025)
- [Hemin co-treated with Nitroglycerin] results in increased expression of HMOX1 protein (PMID 17541025)
- Hemin inhibits the reaction [Cyclophosphamide results in increased expression of HMOX1 mRNA] (PMID 17979934)
- Hemin inhibits the reaction [zinc protoporphyrin inhibits the reaction [Lipopolysaccharides results in increased expression of HMOX1 mRNA]] (PMID 27830717)
- Hemin inhibits the reaction [zinc protoporphyrin inhibits the reaction [Lipopolysaccharides results in increased expression of HMOX1 protein]] (PMID 27830717)
- Hemin promotes the reaction [1-Methyl-4-phenylpyridinium results in increased expression of HMOX1 mRNA] (PMID 23272707)
- Hemin promotes the reaction [1-Methyl-4-phenylpyridinium results in increased expression of HMOX1 protein] (PMID 23272707)
- Hemin promotes the reaction [Acetaminophen results in increased expression of HMOX1 protein] (PMID 12051994)
- Hemin promotes the reaction [Carbon Monoxide results in increased activity of HMOX1 protein] (PMID 19520142)
- Hemin promotes the reaction [Carbon Monoxide results in increased expression of HMOX1 protein] (PMID 19520142)
- Hemin promotes the reaction [Carbon Tetrachloride results in increased expression of HMOX1 protein] (PMID 17275847)
- Hemin promotes the reaction [Cyclophosphamide results in increased expression of HMOX1 mRNA] (PMID 18206168)
- Hemin promotes the reaction [Lipopolysaccharides results in increased expression of HMOX1 mRNA] (PMID 27830717)
- Hemin promotes the reaction [Lipopolysaccharides results in increased expression of HMOX1 protein] (PMID 27830717)
- Hemin promotes the reaction [[[Oxygen deficiency co-treated with Blood Glucose deficiency] co-treated with [Oxygen co-treated with Blood Glucose]] results in increased expression of HMOX1 mRNA] (PMID 26747958)
- Hemin promotes the reaction [[[Oxygen deficiency co-treated with Blood Glucose deficiency] co-treated with [Oxygen co-treated with Blood Glucose]] results in increased expression of HMOX1 protein] (PMID 26747958)
- Hemin promotes the reaction [Paraquat results in increased expression of HMOX1 mRNA] (PMID 19080378)
- protoporphyrin IX inhibits the reaction [Hemin results in increased activity of HMOX1 protein] (PMID 18845130)
- [Streptozocin co-treated with Hemin] results in increased activity of HMOX1 protein (PMID 19190261)
- [tin protoporphyrin IX co-treated with Hemin] results in increased expression of HMOX1 protein (PMID 25824035)
- tin protoporphyrin IX inhibits the reaction [Hemin promotes the reaction [1-Methyl-4-phenylpyridinium results in increased expression of HMOX1 mRNA]] (PMID 23272707)
- tin protoporphyrin IX inhibits the reaction [Hemin results in decreased expression of HMOX1 protein] (PMID 25824035)
- zinc protoporphyrin inhibits the reaction [Hemin promotes the reaction [Lipopolysaccharides results in increased expression of HMOX1 mRNA]] (PMID 27830717)
- zinc protoporphyrin inhibits the reaction [Hemin promotes the reaction [Lipopolysaccharides results in increased expression of HMOX1 protein]] (PMID 27830717)
- zinc protoporphyrin inhibits the reaction [Hemin results in increased expression of HMOX1 protein] (PMID 25824035)
- Hemin inhibits the reaction [Fructose results in increased expression of INS protein] (PMID 25268984)
- Hemin results in decreased expression of and results in decreased activity of IREB2 protein (PMID 16568477)
- Hemin promotes the reaction [Paraquat results in increased phosphorylation of JUN protein] (PMID 19080378)
- Hemin promotes the reaction [Paraquat results in increased phosphorylation of MAPK8 protein] (PMID 19080378)
- chromium mesoporphyrin inhibits the reaction [Hemin inhibits the reaction [Streptozocin results in increased expression of MAPK9 mRNA]] (PMID 19190261)
- Hemin inhibits the reaction [Streptozocin results in increased expression of MAPK9 mRNA] (PMID 19190261)
- Hemin inhibits the reaction [Lipopolysaccharides results in decreased expression of MFN1 mRNA] (PMID 27830717)
- Hemin inhibits the reaction [Lipopolysaccharides results in decreased expression of MFN1 protein] (PMID 27830717)
- Hemin inhibits the reaction [zinc protoporphyrin promotes the reaction [Lipopolysaccharides results in decreased expression of MFN1 mRNA]] (PMID 27830717)
- Hemin inhibits the reaction [zinc protoporphyrin promotes the reaction [Lipopolysaccharides results in decreased expression of MFN1 protein]] (PMID 27830717)
- zinc protoporphyrin inhibits the reaction [Hemin inhibits the reaction [Lipopolysaccharides results in decreased expression of MFN1 mRNA]] (PMID 27830717)
- zinc protoporphyrin inhibits the reaction [Hemin inhibits the reaction [Lipopolysaccharides results in decreased expression of MFN1 protein]] (PMID 27830717)
- Hemin inhibits the reaction [Gallic Acid results in increased activity of MGST1 protein] (PMID 19111564)
- Hemin inhibits the reaction [Cyclophosphamide results in increased activity of MPO protein] (PMID 17979934)
- Hemin promotes the reaction [1-Methyl-4-phenylpyridinium results in increased expression of NFE2L2 protein] (PMID 23272707)
- [[[Oxygen deficiency co-treated with Blood Glucose deficiency] co-treated with [Oxygen co-treated with Blood Glucose]] co-treated with Hemin] affects the localization of NFE2L2 protein (PMID 26747958)
- tin protoporphyrin IX inhibits the reaction [Hemin results in decreased expression of NFE2L2 protein] (PMID 25824035)
- tin protoporphyrin IX inhibits the reaction [Hemin results in increased expression of NFE2L2 protein] (PMID 25824035)
- zinc protoporphyrin inhibits the reaction [Hemin results in increased expression of NFE2L2 protein] (PMID 25824035)
- Hemin inhibits the reaction [[[[Oxygen deficiency co-treated with Blood Glucose deficiency] co-treated with [Oxygen co-treated with Blood Glucose]] co-treated with Ethanol] results in increased expression of NOS2 mRNA] (PMID 26747958)
- Hemin inhibits the reaction [[[[Oxygen deficiency co-treated with Blood Glucose deficiency] co-treated with [Oxygen co-treated with Blood Glucose]] co-treated with Ethanol] results in increased expression of NOS2 protein] (PMID 26747958)
- Hemin inhibits the reaction [[[Oxygen deficiency co-treated with Blood Glucose deficiency] co-treated with [Oxygen co-treated with Blood Glucose]] results in increased expression of NOS2 mRNA] (PMID 26747958)
- Hemin inhibits the reaction [[[Oxygen deficiency co-treated with Blood Glucose deficiency] co-treated with [Oxygen co-treated with Blood Glucose]] results in increased expression of NOS2 protein] (PMID 26747958)
- [Nitroglycerin co-treated with Hemin] results in increased expression of NOS3 mRNA (PMID 17541025)
- Hemin inhibits the reaction [manganese chloride affects the expression of NRF1 protein] (PMID 30040983)
- Hemin inhibits the reaction [manganese chloride affects the expression of PPARGC1A protein] (PMID 30040983)
- chromium mesoporphyrin inhibits the reaction [Hemin inhibits the reaction [Streptozocin results in increased expression of RELA mRNA]] (PMID 19190261)
- Hemin inhibits the reaction [Streptozocin results in increased expression of RELA mRNA] (PMID 19190261)
- chromium mesoporphyrin inhibits the reaction [Hemin inhibits the reaction [Streptozocin results in decreased expression of SLC2A4 protein]] (PMID 19190261)
- Hemin inhibits the reaction [Streptozocin results in decreased expression of SLC2A4 protein] (PMID 19190261)
- Hemin promotes the reaction [Acetaminophen results in increased expression of SOD2 protein] (PMID 12051994)
- [Hemin co-treated with indole-3-carbinol co-treated with 1,2-Dimethylhydrazine] affects the expression of TNF mRNA (PMID 29269057)
- Hemin inhibits the reaction [Cadmium Chloride results in increased expression of TNF] (PMID 19150641)
- Hemin inhibits the reaction [Carbon Tetrachloride results in increased expression of TNF protein] (PMID 17173083)
- Hemin inhibits the reaction [[[[Oxygen deficiency co-treated with Blood Glucose deficiency] co-treated with [Oxygen co-treated with Blood Glucose]] co-treated with Ethanol] results in increased expression of TNF mRNA] (PMID 26747958)
- Hemin inhibits the reaction [[[[Oxygen deficiency co-treated with Blood Glucose deficiency] co-treated with [Oxygen co-treated with Blood Glucose]] co-treated with Ethanol] results in increased expression of TNF protein] (PMID 26747958)
- Hemin inhibits the reaction [[[Oxygen deficiency co-treated with Blood Glucose deficiency] co-treated with [Oxygen co-treated with Blood Glucose]] results in increased expression of TNF mRNA] (PMID 26747958)
- Hemin inhibits the reaction [[[Oxygen deficiency co-treated with Blood Glucose deficiency] co-treated with [Oxygen co-treated with Blood Glucose]] results in increased expression of TNF protein] (PMID 26747958)
- Hemin inhibits the reaction [Nitroglycerin results in decreased phosphorylation of VASP protein] (PMID 17541025)

Effects on cell and tissue processes:
- Hemin inhibits the reaction [manganese chloride results in increased apoptotic process], in Neuroglia, Cell Line, Tumor (PMID 30040983)
- Hemin promotes the reaction [Morphine results in increased apoptotic process], in Kidney Glomerulus, Epithelial Cells, Cells, Cultured (PMID 12812915)
- Hemin results in increased apoptotic process, in Kidney Glomerulus, Epithelial Cells, Cells, Cultured (PMID 12812915)
- Hemin inhibits the reaction [manganese chloride results in increased autophagy of mitochondrion], in Neuroglia, Cell Line, Tumor (PMID 30040983)
- Hemin inhibits the reaction [manganese chloride results in decreased cell growth], in Neuroglia, Cell Line, Tumor (PMID 30040983)
- Hemin inhibits the reaction [Morphine results in increased cell population proliferation], in Kidney Glomerulus, Epithelial Cells, Cells, Cultured (PMID 12812915)
- Hemin results in decreased cell population proliferation, in Kidney Glomerulus, Epithelial Cells, Cells, Cultured (PMID 12812915)
- Hemin inhibits the reaction [Ethanol results in decreased glutathione biosynthetic process], in Hepatocytes, Cells, Cultured (PMID 23265624)
- Hemin inhibits the reaction [[[Oxygen deficiency co-treated with Blood Glucose deficiency] co-treated with [Oxygen co-treated with Blood Glucose]] affects glutathione metabolic process], in Liver (PMID 26747958)
- Hemin inhibits the reaction [[[[Oxygen deficiency co-treated with Blood Glucose deficiency] co-treated with [Oxygen co-treated with Blood Glucose]] affects glutathione metabolic process] which results in decreased abundance of Glutathione], in Liver (PMID 26747958)
- Hemin inhibits the reaction [[[[Oxygen deficiency co-treated with Blood Glucose deficiency] co-treated with [Oxygen co-treated with Blood Glucose]] co-treated with Ethanol] affects glutathione metabolic process], in Liver (PMID 26747958)
- Hemin inhibits the reaction [[[[[Oxygen deficiency co-treated with Blood Glucose deficiency] co-treated with [Oxygen co-treated with Blood Glucose]] co-treated with Ethanol] affects glutathione metabolic process] which results in decreased abundance of Glutathione], in Liver (PMID 26747958)
- [Hemin co-treated with indole-3-carbinol co-treated with 1,2-Dimethylhydrazine] affects lipid catabolic process (PMID 29269057)
- Hemin inhibits the reaction [Lipopolysaccharides results in increased lipid oxidation], in Lung (PMID 27830717)
- Hemin inhibits the reaction [Lipopolysaccharides results in increased lipid oxidation], in Macrophages, Alveolar, Cell Line (PMID 27830717)
- Hemin inhibits the reaction [[Lipopolysaccharides results in increased lipid oxidation] which results in increased abundance of Malondialdehyde], in Lung (PMID 27830717)
- Hemin inhibits the reaction [[Lipopolysaccharides results in increased lipid oxidation] which results in increased abundance of Malondialdehyde], in Macrophages, Alveolar, Cell Line (PMID 27830717)
- Hemin inhibits the reaction [[[[Oxygen deficiency co-treated with Blood Glucose deficiency] co-treated with [Oxygen co-treated with Blood Glucose]] co-treated with Ethanol] results in increased lipid oxidation], in Liver (PMID 26747958)
- Hemin inhibits the reaction [[[[[Oxygen deficiency co-treated with Blood Glucose deficiency] co-treated with [Oxygen co-treated with Blood Glucose]] co-treated with Ethanol] results in increased lipid oxidation] which results in increased abundance of Malondialdehyde], in Liver (PMID 26747958)
- Hemin inhibits the reaction [[[Oxygen deficiency co-treated with Blood Glucose deficiency] co-treated with [Oxygen co-treated with Blood Glucose]] results in increased lipid oxidation], in Liver (PMID 26747958)
- Hemin inhibits the reaction [[[[Oxygen deficiency co-treated with Blood Glucose deficiency] co-treated with [Oxygen co-treated with Blood Glucose]] results in increased lipid oxidation] which results in increased abundance of Malondialdehyde], in Liver (PMID 26747958)
- Hemin inhibits the reaction [zinc protoporphyrin promotes the reaction [Lipopolysaccharides results in increased lipid oxidation]], in Lung (PMID 27830717)
- Hemin inhibits the reaction [zinc protoporphyrin promotes the reaction [[Lipopolysaccharides results in increased lipid oxidation] which results in increased abundance of Malondialdehyde]], in Lung (PMID 27830717)
- [[[[Oxygen deficiency co-treated with Blood Glucose deficiency] co-treated with [Oxygen co-treated with Blood Glucose]] co-treated with Ethanol] co-treated with Hemin] results in increased lipid oxidation, in Liver (PMID 26747958)
- [[[[[Oxygen deficiency co-treated with Blood Glucose deficiency] co-treated with [Oxygen co-treated with Blood Glucose]] co-treated with Ethanol] co-treated with Hemin] results in increased lipid oxidation] which results in increased abundance of Malondialdehyde, in Liver (PMID 26747958)
- [[[Oxygen deficiency co-treated with Blood Glucose deficiency] co-treated with [Oxygen co-treated with Blood Glucose]] co-treated with Hemin] results in increased lipid oxidation, in Liver (PMID 26747958)
- [[[[Oxygen deficiency co-treated with Blood Glucose deficiency] co-treated with [Oxygen co-treated with Blood Glucose]] co-treated with Hemin] results in increased lipid oxidation] which results in increased abundance of Malondialdehyde, in Liver (PMID 26747958)
- zinc protoporphyrin inhibits the reaction [Hemin inhibits the reaction [Lipopolysaccharides results in increased lipid oxidation]], in Lung (PMID 27830717)
- zinc protoporphyrin inhibits the reaction [Hemin inhibits the reaction [[Lipopolysaccharides results in increased lipid oxidation] which results in increased abundance of Malondialdehyde]], in Lung (PMID 27830717)
- Hemin inhibits the reaction [manganese chloride results in decreased mitochondrion organization], in Neuroglia, Cell Line, Tumor (PMID 30040983)
- 1H-(1,2,4)oxadiazolo(4,3-a)quinoxalin-1-one inhibits the reaction [Hemin inhibits the reaction [[Nicotine co-treated with Estradiol] promotes the reaction [Phenylephrine results in increased negative regulation of heart rate involved in baroreceptor response to increased systemic arterial blood pressure]]], in Cardiovascular System (PMID 26597895)
- 2-(2-amino-3-methoxyphenyl)-4H-1-benzopyran-4-one inhibits the reaction [Hemin inhibits the reaction [[Nicotine co-treated with Estradiol] promotes the reaction [Phenylephrine results in increased negative regulation of heart rate involved in baroreceptor response to increased systemic arterial blood pressure]]], in Cardiovascular System (PMID 26597895)
- Fulvestrant inhibits the reaction [Hemin inhibits the reaction [[Nicotine co-treated with Estradiol] promotes the reaction [Phenylephrine results in increased negative regulation of heart rate involved in baroreceptor response to increased systemic arterial blood pressure]]], in Cardiovascular System (PMID 26597895)
- Hemin inhibits the reaction [[Nicotine co-treated with Estradiol] promotes the reaction [Phenylephrine results in increased negative regulation of heart rate involved in baroreceptor response to increased systemic arterial blood pressure]], in Cardiovascular System (PMID 26597895)
- Wortmannin inhibits the reaction [Hemin inhibits the reaction [[Nicotine co-treated with Estradiol] promotes the reaction [Phenylephrine results in increased negative regulation of heart rate involved in baroreceptor response to increased systemic arterial blood pressure]]], in Cardiovascular System (PMID 26597895)
- Hemin inhibits the reaction [lead acetate results in increased negative regulation of superoxide dismutase activity], in Hippocampus (PMID 29797346)
- Hemin inhibits the reaction [lead acetate results in increased negative regulation of superoxide dismutase activity], in Frontal Lobe (PMID 29797346)
- Hemin inhibits the reaction [Lipopolysaccharides results in increased negative regulation of superoxide dismutase activity], in Lung (PMID 27830717)
- Hemin inhibits the reaction [Lipopolysaccharides results in increased negative regulation of superoxide dismutase activity], in Macrophages, Alveolar, Cell Line (PMID 27830717)
- Hemin inhibits the reaction [zinc protoporphyrin promotes the reaction [Lipopolysaccharides results in increased negative regulation of superoxide dismutase activity]], in Lung (PMID 27830717)
- zinc protoporphyrin inhibits the reaction [Hemin inhibits the reaction [Lipopolysaccharides results in increased negative regulation of superoxide dismutase activity]], in Lung (PMID 27830717)
- Hemin inhibits the reaction [lead acetate results in increased positive regulation of apoptotic process], in CA1 Region, Hippocampal (PMID 29797346)
- Hemin inhibits the reaction [lead acetate results in increased positive regulation of apoptotic process], in Frontal Lobe (PMID 29797346)
- Hemin inhibits the reaction [Lipopolysaccharides results in increased positive regulation of cellular extravasation], in Lung (PMID 27830717)
- Hemin inhibits the reaction [lead acetate results in increased positive regulation of cellular response to oxidative stress], in Hippocampus (PMID 29797346)
- Hemin inhibits the reaction [lead acetate results in increased positive regulation of cellular response to oxidative stress], in Frontal Lobe (PMID 29797346)
- Hemin promotes the reaction [Lipopolysaccharides results in increased positive regulation of phosphatidylinositol 3-kinase signaling], in Macrophages, Alveolar, Cell Line (PMID 27830717)
- Hemin promotes the reaction [Lipopolysaccharides results in increased positive regulation of protein kinase B signaling], in Macrophages, Alveolar, Cell Line (PMID 27830717)
- Hemin inhibits the reaction [Lipopolysaccharides results in increased positive regulation of reactive oxygen species biosynthetic process], in Macrophages, Alveolar, Cell Line (PMID 27830717)
- Hemin inhibits the reaction [manganese chloride results in increased reactive oxygen species biosynthetic process], in Neuroglia, Cell Line, Tumor, Mitochondria (PMID 30040983)
- Hemin inhibits the reaction [Fructose results in increased reactive oxygen species metabolic process], in Aorta (PMID 25268984)
- Hemin results in decreased regulation of blood pressure, in Cardiovascular System (PMID 16839318)
- Hemin inhibits the reaction [manganese chloride affects regulation of mitochondrial membrane potential], in Neuroglia, Cell Line, Tumor (PMID 30040983)
- Hemin inhibits the reaction [Ethanol results in decreased superoxide dismutase activity], in Hepatocytes, Cells, Cultured (PMID 23265624)
